MNXR184001: reaction in the MetaNetX namespace

Reaction: CMP + H(+) + Dialkylglycerophosphoinositols = CDP-1L-myo-inositol + 1-2-Dialkylglycerols
Mass and charge balanced.

The same reaction in each source database:
- ModelSEED rxn41353: CDP-1L-myo-inositol + 1-2-Dialkylglycerols = CMP + H+ + Dialkylglycerophosphoinositols
